Reaction: CMP + a ganglioside GD2 (d18:1(4E)) = N-Acetyl-D-galactosaminyl-(N-acetylneuraminyl)-D-galactosyl-D-glucosylceramide + CMP-N-acetyl-beta-neuraminate
Not balanced or not checked.
Compounds:
- CMP (MNXM1103302; chebi:60377), C9H12N3O8P, charge -2, SMILES NC1=NC(=O)N([C@@H]2O[C@H](COP(=O)([O-])[O-])[C@@H](O)[C@H]2O)C=C1
- a ganglioside GD2 (d18:1(4E)) (MNXM736164; chebi:78542), C61H101N4O34*, charge -2, SMILES [*]C(=O)N[C@@H](CO[C@@H]1O[C@H](CO)[C@@H](O[C@@H]2O[C@H](CO)[C@H](O[C@@H]3O[C@H](CO)[C@H](O)[C@H](O)[C@H]3NC(C)=O)[C@H](O[C@]3(C(=O)[O-])C[C@H](O)[C@@H](NC(C)=O)[C@H]([C@H](O)[C@@H](CO)O[C@]4(C(=O)[O-])C[C@H](O)[C@@H](NC(C)=O)[C@H]([C@H](O)[C@H](O)CO)O4)O3)[C@H]2O)[C@H](O)[C@H]1O)[C@H](O)/C=C/CCCCCCCCCCCCC
- N-Acetyl-D-galactosaminyl-(N-acetylneuraminyl)-D-galactosyl-D-glucosylceramide (MNXM1103863; keggC:C04884), C50H86N3O26*, charge 0, SMILES [*]C(=O)N[C@@H](CO[C@@H]1O[C@H](CO)[C@@H](O[C@@H]2O[C@H](CO)[C@H](O[C@@H]3O[C@H](CO)[C@H](O)[C@H](O)[C@H]3NC(C)=O)[C@H](O[C@]3(C(=O)O)C[C@H](O)[C@@H](NC(C)=O)[C@H]([C@H](O)[C@H](O)CO)O3)[C@H]2O)[C@H](O)[C@H]1O)[C@H](O)/C=C/CCCCCCCCCCCCC
- CMP-N-acetyl-beta-neuraminate (MNXM1103953; chebi:57812), C20H29N4O16P, charge -2, SMILES CC(=O)N[C@H]1[C@H]([C@H](O)[C@H](O)CO)O[C@](OP(=O)([O-])OC[C@H]2O[C@@H](N3C=CC(N)=NC3=O)[C@H](O)[C@@H]2O)(C(=O)[O-])C[C@@H]1O

The same reaction in each source database:
- MetaCyc: CMP-N-acetyl-beta-neuraminate + a ganglioside GM2 => a ganglioside GD2 + CMP + H+

Names: alpha-N-acetylneuraminate alpha-2,8-sialyltransferase
EC numbers: 2.4.3.8 (alpha-N-acetylneuraminate alpha-2,8-sialyltransferase)
Source identifiers: MetaCyc RXN-18284
MetaNetX MNXR121566
